Regulon: KdgR regulon
Organism: Yersinia pestis KIM
Source: RegPrecise 3
Regulator type: Transcription factor
Regulation mode: repressor (activator)
Size: 19 genes in 14 operons
Method: comparative genomics reconstruction; positions are relative to the first gene's start codon
Biological process: Pectin and polygalacturonate utlization
Effector: 2-keto-3-deoxygluconate
Regulator family: IclR
Regulator locus tag: y1876
Regulog: KdgR - Enterobacteriales

Regulated operons:
- kdgM. Site: AAATGAAACATTGCTTCTTTT at -103 (score 5.4). Genes: kdgM (y1880): Oligogalacturonate-specific porin protein KdgM.
- yeeO. Site: TCATGAAACTATGTTCCATTT at -158 (score 4.8). Genes: yeeO (y2593): predicted multidrug efflux system, MATE family.
- togT. Sites: AAAGAAAACAGTTATTCATTA at -47 (score 4.5); AAATGAAACATTGTTTTAATT at -25 (score 6.1). Genes: togT (y2961): Oligogalacturonide transporter.
- ygjV. Site: ATATGAAACGGTGTTCTGTTT at -133 (score 5.2). Genes: ygjV (y3597): putative transport protein.
- pelW-togM-togN-togA-togB. Sites: AATCAAAACAACGTTCCGACT at -152 (score 4.5); GATTGAAACGATGTTTCTATT at -76 (score 5.2). Genes: pelW (y1885): Exopolygalacturonate lyase (EC 4.2.2.9); togM (y1884): oligogalacturonide ABC transporter, inner membrane permease; togN (y1883): oligogalacturonide ABC transporter, inner membrane permease; togA (y1882): oligogalacturonide ABC transporter, ATP-binding component; togB (y1881): oligogalacturonide ABC transporter, solute-binding periplasmic protein.
- ogl. Site: AAATGAAACATTGTTTCTATA at -96 (score 5.8). Genes: ogl (y1875): Oligogalacturonate lyase (EC 4.2.2.6).
- kdgX. Site: TAACGAAACATCATTTCATTT at -22 (score 5.8). Genes: kdgX (y1734): predicted 2-keto-3-deoxygluconate permease.
- yjgK. Site: TAATAAAACAGCATTTCATTT at -41 (score 5.9). Genes: yjgK (y0739): cytoplasmic protein involved in polygalacturonate utilization.
- pemA. Site: AAATGGAATTGCGTTTCATTT at -149 (score 5.3). Genes: pemA (y3757): Putative pectinesterase (EC 3.1.1.11).
- kdgK. Site: ATTTAAAACACCGTTTTAATC at -225 (score 5.1). Genes: kdgK (y3838): 2-dehydro-3-deoxygluconate kinase (EC 2.7.1.45).
- kdgF. Site: AAATGAAATGATGTTTTATTA at -155 (score 6). Genes: kdgF (y1888): Pectin degradation protein KdgF.
- kduI-kduD. Site: TAATAAAACATCATTTCATTT at -201 (score 6). Genes: kduI (y1887): 4-deoxy-L-threo-5-hexosulose-uronate ketol-isomerase (EC 5.3.1.17); kduD (y1886): 2-deoxy-D-gluconate 3-dehydrogenase (EC 1.1.1.125).
- kdgR. Site: AATAAAACCATTGTTCTATTT at -76 (score 4.7). Genes: kdgR (y1876): 2-keto-3-deoxy-D-gluconate repressor, IclR family.
- kdgM. Site: AAATAAAATACTGTTTCATAA at -75 (score 5.7). Genes: kdgM (y3833): Oligogalacturonate-specific porin protein KdgM.
